Organism: Homo sapiens
Source: TRRUST v2
Content: regulatory links found by sentence-based text mining and checked by hand

Activated targets (7):
- CDKN1A (cyclin dependent kinase inhibitor 1A): PMID 11753601, 9916993
- CSF1 (colony stimulating factor 1): PMID 23418320, 18619508
- CCND2 (cyclin D2): PMID 15509806
- TP53 (tumor protein p53): PMID 11753601
- FOXO3 (forkhead box O3): PMID 15509806
- PIM1 (Pim-1 proto-oncogene, serine/threonine kinase): PMID 15145216
- BAX (BCL2 associated X, apoptosis regulator): PMID 11753601

Repressed targets (2):
- BCL2 (BCL2 apoptosis regulator): PMID 11753601
- BCL6 (BCL6 transcription repressor): PMID 15509806

Targets reported both ways (1):
- JUN (Jun proto-oncogene, AP-1 transcription factor subunit): PMID 15145216, 19357699

Transcription factor: ABL1 (ABL proto-oncogene 1, non-receptor tyrosine kinase)
